Reaction: 1,2-Dehydrosalsolinol [side 1] = 1,2-Dehydrosalsolinol [side 2]
Mass and charge balanced. Transport between compartments.
Compounds:
- 1,2-Dehydrosalsolinol (MNXM32113; chebi:178978), C10H11NO2, charge 0, SMILES CC1=NCCC2=C1C=C(O)C(O)=C2

The same reaction in each source database:
- BiGG: 1,2-dehydrosalsolinol [extracellular] = 1,2-dehydrosalsolinol [cytosol]
- BiGG: 1,2-dehydrosalsolinol [model boundary] = 1,2-dehydrosalsolinol [extracellular]
- VMH: 1,2-dehydrosalsolinol [cytosol] => 1,2-dehydrosalsolinol [extracellular]

Names: Transport of 6, 7-Dihydroxy-1, 2, 3, 4-Tetrahydroisoquinoline; Exchange of 6, 7-Dihydroxy-1, 2, 3, 4-Tetrahydroisoquinoline

Source identifiers: BiGG CE5629t, BiGG EX_CE5629_e, VMH CE5629t
MetaNetX MNXR155179
